Organism: Mus musculus
Source: PhosphoSitePlus regulatory sites

Modified sites with a known effect (1):
- K915 sumoylation: LESFAAMkADSGSSL | function: protein stabilization; ubiquitination | process: transcription, induced | PMID 29539416

Protein: Prdm16 (PR domain containing 16)
Protein type: C2H2-type zinc finger protein; Methyltransferase, protein lysine, predicted
UniProt: A2A935
